Relations of Homo sapiens GPRASP1 in Comparative Toxicogenomics Database, through Pathway Commons
This database curates links between chemicals and genes. Its gene-to-gene pairs are inferred by rule, often only because both genes are linked to the same chemical, so the cited papers may not show a direct effect.

GPRASP1 has its expression controlled by NOG [PMID 27188386].
GPRASP1 has its state changed by ATG13 [PMID 27305347]; RB1CC1 [PMID 27305347]; ULK1 [PMID 27305347].
GPRASP1 is affected by aflatoxin B1 [PMID 27153756, 30157460]; aristolochic acid A [PMID 33212167]; benzo[a]pyrene [PMID 27901495]; butanal [PMID 26079696]; cyclosporin A [PMID 20106945]; dorsomorphin [PMID 27188386]; ginsenoside Rg2 [PMID 27305347]; nickel atom [PMID 25583101]; phenylmercury acetate [PMID 26272509, 27188386]; potassium chromate [PMID 22714537]; rotenone [PMID 29955902]; silicon dioxide [PMID 25351596, 25895662]; trichostatin A [PMID 24935251]; triclosan [PMID 30510588]; valproic acid [PMID 17963808, 19101580, 21427059, 23179753, 24935251, 25979313 and 3 more].
GPRASP1 is in a complex with BECN2.